esculetin biosynthesis

2 reactions in ModelSEED biochemistry, ordered through shared intermediates.

1. unnamed reaction (rxn45432): O2 + 2-Oxoglutarate + Caffeoyl-CoA => CO2 + Succinate + 2,4,6-trihydroxycinnamoyl-CoA
2. unnamed reaction (rxn47806): 2,4,6-trihydroxycinnamoyl-CoA => CoA + Esculetin

Classes: Coumarin Biosynthesis; Phenylpropanoid Derivative Biosynthesis; Secondary Metabolite Biosynthesis

Contained in: coumarins biosynthesis (engineered)